MAOA deficiency
KEGG variant 4128v1, Homo sapiens
Type: Loss of function
Gene: MAOA  amine oxidase [flavin-containing] A isoform 1

## Variations
* mutations; OmimVar: 309850

## Networks
* Dopamine and serotonin metabolism (nt06028)
* Neuroactive ligand signaling (nt06544)

## Diseases
* Brunner syndrome (H00548)

## References
* Brunner HG et al. Abnormal behavior associated with a point mutation in the structural gene for monoamine oxidase A. Science 262:578-80 (1993) PMID:8211186
